A KEGG ortholog group

This ortholog is protein-histidine N-methyltransferase.
KEGG ortholog K28673
Symbol: NHMT
EC: 2.1.1.85
